PARVB: pathway-derived functional interactions
Reactome functional interaction network. Organism: Homo sapiens.

PARVB acts on [activation, same complex, shared input] ARHGEF6.
PARVB is functionally linked, without direction, to [same complex, shared input] ACTN1, ILK, LIMS1.
PARVB is functionally linked, without direction, to [shared input] ACTB, ACTBL2, ACTG1, ACTN2, ACTN4, COL10A1, COL11A1, COL11A2, COL12A1, COL13A1, COL14A1, COL15A1, COL16A1, COL17A1, COL1A1, COL1A2, COL20A1, COL27A1, COL2A1, COL3A1, COL4A1, COL4A2, COL4A3, COL4A4, COL4A5, COL4A6, COL5A1, COL5A2, COL5A3, COL6A1, COL6A2, COL6A3, COL8A1, COL8A2, COL9A1, COL9A2, COL9A3, DMBT1, FLNA, FLNB, FN1, ITGA1, ITGA10, ITGA11, ITGA2, ITGA2B, ITGA3, ITGA4, ITGA5, ITGA6, ITGA7, ITGA8, ITGA9, ITGAD, ITGAE, ITGAL, ITGAM, ITGAV, ITGAX, ITGB1, ITGB2, ITGB4, ITGB5, ITGB6, ITGB7, ITGB8, ITGBL1, LAMA1, LAMA2, LAMA3, LAMA4, LAMA5, LAMB1, LAMB2, LAMB3, LAMB4, LAMC1, LAMC2, LAMC3, NTN4, PTK2, PTK2B, VCL.